Cobalamin regulon
Prochlorococcus marinus str. MIT 9313, RegPrecise 3

Biological process: Cobalamin biosynthesis
Effector: Adenosylcobalamin
Regulator family: RF00174
Regulog: Cobalamin - Cyanobacteria
Regulator type: RNA regulatory element
Size: 1 genes in 1 operons
Method: comparative genomics reconstruction; positions are relative to the first gene's start codon

Regulated operons:
Operon hupE
  Element: ATGATTGAATCCATC... at -207 (score 53.2)
  hupE (PMT0232): HupE-UreJ family cobalt transporter
